iECs_1301: Cysteine Metabolism
Organism: Escherichia coli O157:H7 str. Sakai
14 reactions and 25 genes.

reaction | equation | compartment | EC | gene rule | PMID
Alanyl aminopeptidase (cys-gly) | Cys Gly + H2O => L-Cysteine + Glycine | cytosol | 3.4.11.2, 3.4.13.18, 3.4.11.23, 3.4.11.1, 3.4.13.- | ECs0264 or ECs1015 or ECs5237 or ECs3389 | -
Cysteine Desulfhydrase | L-Cysteine + H2O => Hydrogen sulfide + Ammonium + Pyruvate | cytosol | 4.4.1.28, 4.4.1.8, 4.4.1.1 | ECs4645 or ECs3892 | -
Cysteine synthase | O-Acetyl-L-serine + Hydrogen sulfide => Acetate + L-Cysteine + H+ | cytosol | 2.5.1.47, 2.5.1.65 | ECs3286 or ECs3292 | -
D-cysteine desulfhydrase | D-Cysteine + H2O => Hydrogen sulfide + Ammonium + Pyruvate | cytosol | 4.4.1.15 | dcyD | -
L-cysteine sulfinic acid desulfurase | 3-Sulfino-L-alanine + 2 H+ => L-Alanine + Sulfur dioxide | cytosol | 4.1.1.12, 4.4.1.1 | ECs3670 | -
3-mercaptopyruvate sulfurtransferase | Hydrogen cyanide + Mercaptopyruvate => H+ + Pyruvate + Thiocyanate | cytosol | 2.8.1.2 | ECs3387 | -
Sulfate adenyltransferase | ATP + GTP + H2O + Sulfate => Adenosine 5'-phosphosulfate + GDP + Phosphate + Diphosphate | cytosol | 2.7.7.4 | ECs3605 and ECs3606 | -
Adenylyl-sulfate kinase | Adenosine 5'-phosphosulfate + ATP => ADP + H+ + 3'-Phosphoadenylyl sulfate | cytosol | 2.7.1.25 | ECs3604 | -
Phosphoadenylyl-sulfate reductase (thioredoxin) | 3'-Phosphoadenylyl sulfate + Reduced thioredoxin => 2 H+ + Adenosine 3',5'-bisphosphate + Sulfite + Oxidized thioredoxin | cytosol | 1.8.4.8 | (ECs3617 and ECs3448) or (ECs3617 and ECs4714) | -
3',5'-bisphosphate nucleotidase | H2O + Adenosine 3',5'-bisphosphate => AMP + Phosphate | cytosol | 3.1.3.7, 3.1.3.97 | ECs5192 | -
Sulfite reductase (NADPH2) | 5 H+ + 3 NADPH + Sulfite => 3 H2O + Hydrogen sulfide + 3 NADP+ | cytosol | 1.8.1.2 | ECs3618 and ECs3619 | -
Phosphoadenylyl-sulfate reductase (glutaredoxin) | Glutaredoxin (reduced) + 3'-Phosphoadenylyl sulfate => Glutaredoxin (oxidized) + 2 H+ + Adenosine 3',5'-bisphosphate + Sulfite | cytosol | 1.8.4.8 | (ECs3617 and ECs0929) or (ECs3617 and ECs1442) or (ECs3617 and ECs2363) or (ECs3617 and ECs4488) | -
Serine O-acetyltransferase | Acetyl-CoA + L-Serine <=> O-Acetyl-L-serine + CoA | cytosol | 2.3.1.30 | ECs4485 | -
S-sulfo-L-cysteine sulfite lyase | 2 Reduced glutathione + S-Sulfo-L-cysteine => L-Cysteine + Oxidized glutathione + H+ + Sulfite | cytosol | - | - | -